Revisiting the Radiobiology of Targeted Alpha Therapy
Revisiting the Radiobiology of Targeted Alpha Therapy. Jean-Pierre Pouget, et al. Front Med (Lausanne). 2021;8:692436. PMC8353448, F1

Overview of targeted and non-targeted effects of radiation. Alpha-particle irradiation of a cell population can induce targeted effects (in cells hit directly by particles) and non-targeted effects (in non-irradiated cells). Non-targeted effects can be detected at short distance (bystander effects) or at long distance (systemic effects). Genomic instability, another class of non-targeted effects, is not described here. In irradiated cells (targeted effects), alpha particles induce DSBs and non-DSB clustered DNA lesions (MDS) that are detected by ATM and activate the DNA damage response (, ). Alpha-particle irradiation of the cell membrane generates lipid peroxidation products (4-HNE, 4-hydroxy-2-nonenal; MDA, malondialdehyde) from polyunsaturated fatty acids (PUFA) (). Alpha-particle irradiation can also activate acid sphingomyelinase (ASMase) and this leads to the rapid formation of ceramide through hydrolysis of sphingomyelin, a cell membrane phospholipid (, ). Ceramide-enriched large domains (lipid rafts) are formed by aggregation of ceramide, leading to activation of the mitogen-activated protein kinase (MAPK) pathway and its downstream effector, nuclear factor kappa B (NF-κB) (). NF-κB induces the transcription of target genes, such as those encoding cytokines, COX-2, and inducible nitric oxide synthase (iNOS), followed by production of ROS and nitric oxide (NO) that contribute to oxidative stress (). Irradiation can also increase the intracellular Ca2+ level () through release from the endoplasmic reticulum via calcium release mechanisms (). Ca2+ can in turn activate protein kinase C, the MAPK pathway and transcription factors (NF-κB, AP1) that promote various downstream pathways (iNOS, COX-2). Mitochondria also are affected by alpha-particle irradiation (–). Ca2+ can be taken up by mitochondria, leading to ROS and RNS increase, mitochondrial DNA damage, altered ATP synthesis, mitochondrial depolarization, and release of cytochrome C and caspase 3. Mitochondrial fission also has been observed. Targeted cells can communicate with bystander cells through gap junctions or through the release of soluble factors. Extracellular vesicles, including exosomes, containing nucleic acids, lipids and proteins, might be released, and contribute to bystander immunity. Systemic effects may involve the immune system through the release of DAMPs that are recognized by antigen-presenting cells (e.g., dendritic cells, DC, that present antigenic peptides to CD4+ and CD8+ T lymphocytes for immune response activation). Altogether these effects contribute to tumor cell death.
